Relations of Homo sapiens ASZ1 in Comparative Toxicogenomics Database, through Pathway Commons
Pathway Commons computed the links between genes from records about chemicals. Many just mean that two genes share a chemical or a treatment in the cited papers.

ASZ1 has its expression controlled by PPARA [PMID 19710929].
ASZ1 is affected by CGP 52608 [PMID 28238834]; benzo[a]pyrene [PMID 27901495]; fonofos [PMID 22847954]; parathion [PMID 22847954]; perfluorohexanesulfonic acid [PMID 25812627, 37995155]; perfluorooctanoic acid [PMID 25812627]; pirinixic acid [PMID 19710929]; terbufos [PMID 22847954]; valproic acid [PMID 29154799].
ASZ1 is in a complex with RORA.